EC 3.4.22.27: cathepsin S (BRENDA) (part 7 of 19)
Reaction: similar to cathepsin L, but with much less activity on Z-Phe-Arg-/-NHMec, and additional information activity on the Z-Val-Val-Arg-/- compound

Inhibitors (-) (continued):
- benzyloxycarbonyl-((CH3)3C-CH(NH2)-COOH)-Tyr-CHN2 (t1/2 at 0.1 mM is 1.6 min); Bos taurus [Shaw 1993]
- benzyloxycarbonyl-((CH3)3C-CH2-CH(NH2)-COOH)-Leu-Tyr-CHN2 (t1/2 at 0.0004 mM is 3.85 min); Bos taurus [Shaw 1993]
- benzyloxycarbonyl-Ala-Leu-COCHO; Homo sapiens [Walker 2000]
- benzyloxycarbonyl-Ile-Met-CHN2 (t1/2 at 0.001 mM is 5.4 min); Bos taurus [Shaw 1993]
- benzyloxycarbonyl-Ile-Trp-CHN2 (t1/2 at 0.004 mM is 3.45 min); Bos taurus [Shaw 1993]
- benzyloxycarbonyl-Leu-Ala-CHN2 (t1/2 at 0.0001 mM is 5.5 min); Bos taurus [Shaw 1993]
- benzyloxycarbonyl-Leu-Leu-CHN2 (t1/2 at 0.00002 mM is 8.6 min); Bos taurus [Shaw 1993]
- benzyloxycarbonyl-Leu-Leu-Nle-CHN2 (t1/2 at 0.000001 mM is 1.25 min); Bos taurus [Shaw 1993]
- benzyloxycarbonyl-Leu-Leu-Tyr-CHN2 (t1/2 at 0.000001 mM is 5.5 min); Bos taurus [Shaw 1993]
- benzyloxycarbonyl-Leu-Nle-CHN2 (t1/2 at 0.00001 mM is 3.4 min); Bos taurus [Shaw 1993]
- benzyloxycarbonyl-Leu-Nva-CHN2 (t1/2 at 0.00001 mM is 4.5 min); Bos taurus [Shaw 1993]
- benzyloxycarbonyl-Leu-Thr(tert-butyl)-CHN2 (t1/2 at 0.001 mM is 3.5 min); Bos taurus [Shaw 1993]
- benzyloxycarbonyl-Leu-Trp-CHN2 (t1/2 at 0.0002 mM is 2.6 min); Bos taurus [Shaw 1993]
- benzyloxycarbonyl-Phe-Ala-CH2F; Bos taurus [Brömme 1989]
- Benzyloxycarbonyl-Phe-Ala-CHN2; Homo sapiens [Brömme 1993]
- benzyloxycarbonyl-Phe-Ala-COCHO; Homo sapiens [Walker 2000]
- Benzyloxycarbonyl-Phe-Arg; Homo sapiens [Walker 2000]
- benzyloxycarbonyl-Phe-Arg-COCHO; Homo sapiens [Walker 2000]
- benzyloxycarbonyl-Phe-Leu-COCHO (potent, reversible cathepsin S inhibitor, the inhibitor is 400fold more selective for cathepsin S than for cathepsin B); Homo sapiens [Walker 2000]
- benzyloxycarbonyl-Phe-Lys(benzyloxycarbonyl)-CH3 (inhibition in the micromolar range, competitive); Bos taurus [Brömme 1989]
- Benzyloxycarbonyl-Phe-Phe-CHN2; Oryctolagus cuniculus [Maciewicz 1988]
- Benzyloxycarbonyl-Phe-Phe-CHN2 (0.0005 mM: 51-58% inhibition after 10 min. 0.005 mM: 86-90% inhibition after 10 min); Bos taurus [Kirschke 1986]
- Benzyloxycarbonyl-Phe-Phe-CHN2 (0.001 mM, 98% inhibition); Homo sapiens [Shi 1992]
- Benzyloxycarbonyl-Phe-Phe-CHN2 (t1/2 at 0.001 mM is 6.4 min); Bos taurus [Shaw 1993]
- benzyloxycarbonyl-Phe-Tyr(OBut)-COCHO; Homo sapiens [Walker 2000]
- benzyloxycarbonyl-Phe-Tyr(tert-butyl)CHN2 (t1/2 at 0.02 mM is 19.25 min, about 10000times more effective against cathepsin L than against cathepsin S); Bos taurus [Shaw 1993]
- benzyloxycarbonyl-Trp-Met-CHN2 (t1/2 at 0.00001 mM is 3.0 min); Bos taurus [Shaw 1993]
- benzyloxycarbonyl-Tyr-Ala-CHN2 (0.001 mM, 88% inhibition); Homo sapiens [Shi 1992]
- benzyloxycarbonyl-Tyr-Tyr(O-butyl)-CHN2 (1 mM, 78% inhibition); Homo sapiens [Shi 1992]
- benzyloxycarbonyl-Val-Met-CHN2 (t1/2 at 0.0001 mM is 3.5 min); Bos taurus [Shaw 1993]
- benzyloxycarbonyl-Val-Nle-CHN2 (t1/2 at 0.00003 mM is 5.8 min); Bos taurus [Shaw 1993]
- benzyloxycarbonyl-Val-Trp-Nle-CHN2 (t1/2 at 0.00001 mM is 5.7 min); Bos taurus [Shaw 1993]
- benzyloxycarbonyl-Val-Val-CHN2 (t1/2 at 0.0001 mM is 47.0 min); Bos taurus [Shaw 1993]
- benzyloxycarbonyl-Val-Val-Lys-NHO-4-nitrobenzoyl; Homo sapiens [Brömme 1993]
- benzyloxycarbonyl-Val-Val-Nle-CHN2 (t1/2 at 0.000001 is 2.5 min, 300times more effective in inactivating cathepsin S than cathepsin L); Bos taurus [Shaw 1993]
- benzyloxycarbonyl-Val-Val-Phe-CH3 (inhibition in the micromolar range, competitive); Bos taurus [Brömme 1989]
- benzyloxycarbonyl-Val-Val-Tyr-CHN2 (t1/2 at 0.000005 mM is 6.75 min); Bos taurus [Shaw 1993]
- BMV083 (a near-infrared quenched activity-based probe (qABP) that selectively targets cathepsin S in immune cells); Mus musculus [Oresic Bender 2015]
- BMV109 (a pan-reactive cysteine cathepsin qABP); Mus musculus [Oresic Bender 2015]
- BMV117 (a near-infrared quenched activity-based probe (qABP) that selectively targets cathepsin S in immune cells); Mus musculus [Oresic Bender 2015]
- BMV157 (a near-infrared quenched activity-based probe (qABP) that targets cathepsin S in immune cells); Mus musculus [Oresic Bender 2015]
- butyloxycarbonyl-Lys-Leu-Tyr-CHN2 (t1/2 at 0.0001 mM is 2.9 min); Bos taurus [Shaw 1993]
- carbobishydrazide (irreversible cathepsin S inhibitor); Homo sapiens [Chang 2007]
- cathepsin K propeptide; Homo sapiens [Guay 2000]
- cathepsin L propeptide; Homo sapiens [Guay 2000]
- cathepsin S propeptide (0.0002 mM, blocks gelatinase, collagenase and elastinase activities of mature cathepsin S); Homo sapiens [Burden 2008]
- cathespin S propeptide; Homo sapiens [Maubach 1997]
- cathespin S propeptide (more selective for inhibition of cathepsin L than cathepsin S); Homo sapiens [Guay 2000]
- cathespin S propeptide (tight binding/slow reacting inhibition); Homo sapiens [Wiederanders 2000]
- chimeric propeptide of cathepsin S and cathepsin L S1-54/L44-86; Homo sapiens [Guo 2000]
- Chlorella powder; Homo sapiens [Cheng 2008]
- CLIK-060 (0.001 mM, complete inhibition); Homo sapiens [Walker 2000]
- CLIK-060 (strong); Homo sapiens [Katunuma 1999b]
- CLIK-066 (0.01 mM, 28% inhibition); Homo sapiens [Walker 2000]
- CLIK-088 (0.01 mM, 64% inhibition); Homo sapiens [Walker 2000]
- CLIK-112 (0.01 mM, 77% inhibition); Homo sapiens [Walker 2000]
- CLIK-121 (0.01 mM, complete inhibition); Homo sapiens [Walker 2000]
- CLIK-148 (0.01 mM, complete inhibition); Homo sapiens [Walker 2000]
- CLIK-164; Homo sapiens [Katunuma 1999b]
- CLIK-181 (0.01 mM, 80% inhibition); Homo sapiens [Walker 2000]
- CLIK-195 (0.01 mM, complete inhibition); Homo sapiens [Walker 2000]
- CLIK60 (selective CatS inhibitor, CatS inhibition increases macrophage cholesterol accumulation and efflux); Mus musculus [de Nooijer 2009]
- cystatin; Oryctolagus cuniculus [Maciewicz 1988]
- cystatin (0.001 mM, complete inhibition); Homo sapiens [Shi 1992]
- cystatin (0.5 mg/ml, 82% inhibition); Rattus norvegicus [Petanceska 1992]
- cystatin A (inhibition in the subnanomolar range); Bos taurus [Brömme 1991]
- cystatin B (inhibition in the subnanomolar range); Bos taurus [Brömme 1991]
- cystatin C; Homo sapiens, Bos taurus, Mus musculus [Schick 1998, Leonardi 1996, Aikawa 2009, Gu 2009, Paraoan 2009, Baston-Buest 2010]
- cystatin C (endogenous specific enzyme inhibitor, absence of cystatin C results in increased angiogene sis and tumor cell proliferation); Homo sapiens [Wang 2006]
- cystatin C (endogenous specific enzyme inhibitor, absence of cystatin C results in increased angiogenesis and tumor cell proliferation); Mus musculus [Wang 2006]
- cystatin C (endogenous specific inhibitor); Homo sapiens [Liu 2006]
- cystatin C (inhibition in the picomolar range); Bos taurus [Brömme 1991]
- cystatin C (specific endogenous inhibitor, potency against smooth muscle cell invasion, overview); Homo sapiens [Cheng 2006]
- cystatin C (wild-type and mutant forms); Bos taurus [Mason 1998]
- cystatin F; Mus musculus [Baston-Buest 2010]
- dipeptide-vinyl sulfone LHVS (irreversible cathepsin S inhibitor); Homo sapiens [Chang 2007]
- E-64; Homo sapiens [Brömme 1993, Rueckrich 2006, Kramer 2007]
- E-64 (0.001 mM, 96% inhibition); Homo sapiens [Shi 1992]
- E-64 (0.005 mM, 96% inhibition); Rattus norvegicus [Petanceska 1992]
- E-64 (irreversible inhibitor); Homo sapiens [Novinec 2007]
- E-64 (strong inhibition); Sciaenops ocellatus [Sun 2016]
- E64; Homo sapiens, Mus musculus, Rattus norvegicus [Mason 2001]
- E64 (64 nM); Homo sapiens [Shindo 2002]
- E64 (cysteine protease inhibitor); Homo sapiens [Luetzner 2008]
- E64 (general cathepsin inhibitor); Mus musculus [de Nooijer 2009]
- E64 (potency against smooth muscle cell invasion, overview); Homo sapiens [Cheng 2006]
- egg white cystatin; Homo sapiens, Mus musculus [Rodgers 2006]
- EM053 (a pan-reactive cysteine cathepsin qABP); Mus musculus [Oresic Bender 2015]
- Ep-475 (0.01 mM, complete inhibition); Oryctolagus cuniculus [Maciewicz 1988, Cookson 1985]
- epoxysuccinyl-Ala benzyl ester; Homo sapiens [Gour-Salin 1994]
- epoxysuccinyl-Arg benzyl ester; Homo sapiens [Gour-Salin 1994]
- epoxysuccinyl-D-Phe benzyl amide; Homo sapiens [Gour-Salin 1994]
- epoxysuccinyl-D-Phe benzyl ester; Homo sapiens [Gour-Salin 1994]
- epoxysuccinyl-Ile benzyl ester; Homo sapiens [Gour-Salin 1994]
- epoxysuccinyl-Leu benzyl amide; Homo sapiens [Gour-Salin 1994]
- epoxysuccinyl-Leu benzyl ester; Homo sapiens [Gour-Salin 1994]
- epoxysuccinyl-Phe benzyl amide; Homo sapiens [Gour-Salin 1994]
- epoxysuccinyl-Phe benzyl ester; Homo sapiens [Gour-Salin 1994]
- epoxysuccinyl-Val benzyl ester; Homo sapiens [Gour-Salin 1994]
- ethyl (3S)-3-[[N-(6-chloro-1,3-benzoxazol-2-yl)-3-cyclohexyl-L-alanyl]amino]-4-(5-fluoro-2,3-dihydro-1H-indol-1-yl)butanoate (IC50: 71 nM); Homo sapiens [Tully 2006a]
- GM6001; Homo sapiens [Cheng 2006]
- iodoacetic acid (1 mM, 92% inhibition); Rattus norvegicus [Petanceska 1992]
- JNJ 10329670; Bos taurus, Canis lupus familiaris, Mus musculus, Platyrrhini [Thurmond 2004]
- JNJ 10329670 (CAS: 400797-24-2, the inhibitor blocks the presentation of tetanus toxoid and giant ragweed by human PBMCs, the inhibitor is a candidate for immunosuppressive therapy of allergies and autoimmune diseases, completely reversible inhibition); Homo sapiens [Thurmond 2004]
- JNJ 10329670 (competitive, reversible inhibition, 4-(2-keto-1-benzimidazolinyl)-piperidin-1-yl derivative, IC50: 100 nM); Homo sapiens [Gustin 2005]
- kininogen domain 3; Homo sapiens [Novinec 2007]
- L-873724; Homo sapiens, Mus musculus, Rattus norvegicus [Gauthier 2007]
- leupeptin; Mus musculus, Homo sapiens [Shen 2004, Costantino 2009]
- leupeptin (1 mM, complete inhibition); Rattus norvegicus [Petanceska 1992]
- leupeptin (5.2 nM); Homo sapiens [Shindo 2002]
- LHVS; Homo sapiens, Mus musculus, Rattus norvegicus [Gauthier 2007]
- LO143 (a near-infrared quenched activity-based probe (qABP) that targets cathepsin S in immune cells); Mus musculus [Oresic Bender 2015]
- LO219 (a near-infrared quenched activity-based probe (qABP) that targets cathepsin S in immune cells); Mus musculus [Oresic Bender 2015]
- methyl (2R)-([4-[(2-chloro-5-[5-(methylsulfonyl)-1-[3-(morpholin-4-yl)propyl]-4,5,6,7-tetrahydro-1H-pyrazolo[4,3-c]pyridin-3-yl]phenyl)ethynyl]benzyl]amino)(phenyl)ethanoate; Homo sapiens [Ameriks 2009b]
- methyl (2R)-2-[[(1S)-1-(4-bromophenyl)-2,2,2-trifluoroethyl]amino]-3-[(1-4-[(1S)-1-[(1R)-2-[(1-cyanocyclopropyl)amino]-1-(methoxysulfinyl)methyl]-2-oxoethyl]amino)-2,2,2-trifluoroethyl]-4'-fluorobiphenyl; Homo sapiens [Gauthier 2007]
- methyl (2R)-2-[[(1S)-1-(4-bromophenyl)-2,2,2-trifluoroethyl]amino]-3-[(1-cyanocyclopropyl)amino]-3-oxopropane-1-sulfenate; Homo sapiens [Gauthier 2007]
- methyl (2R)-2-[[(1S)-1-(4-bromophenyl)-2,2,2-trifluoroethyl]amino]-3-[(1-cyanocyclopropyl)amino]-3-oxopropane-1-sulfinate; Homo sapiens, Mus musculus, Rattus norvegicus [Gauthier 2007]
- methyl (2R)-3-[(1-cyanocyclopropyl)amino]-3-oxo-2-[[(1S)-2,2,2-trifluoro-1-(3-fluorophenyl)ethyl]amino]propane-1-sulfinate; Homo sapiens [Gauthier 2007]
- methyl (2R)-3-[(1-cyanocyclopropyl)amino]-3-oxo-2-[[(1S)-2,2,2-trifluoro-1-(4-fluorophenyl)ethyl]amino]propane-1-sulfenate; Homo sapiens, Mus musculus, Rattus norvegicus [Gauthier 2007]
- methyl (2R)-3-[(1-cyanocyclopropyl)amino]-3-oxo-2-[[(1S)-2,2,2-trifluoro-1-(4-fluorophenyl)ethyl]amino]propane-1-sulfinate; Homo sapiens, Mus musculus, Rattus norvegicus [Gauthier 2007]
- methyl (2R)-3-[(1-cyanocyclopropyl)amino]-3-oxo-2-[[(1S)-2,2,2-trifluoro-1-phenylethyl]amino]propane-1-sulfinate; Homo sapiens [Gauthier 2007]
- methyl (2S)-([4-[(2-chloro-5-[5-(methylsulfonyl)-1-[3-(morpholin-4-yl)propyl]-4,5,6,7-tetrahydro-1H-pyrazolo[4,3-c]pyridin-3-yl]phenyl)ethynyl]benzyl]amino)(phenyl)ethanoate; Homo sapiens [Ameriks 2009b]
- methyl (2Z)-4-[4-(dimethylamino)phenyl]-4-oxo-2-[(phenylcarbonyl)hydrazono]butanoate; Homo sapiens [Markt 2008]
- methyl (3-[4-chloro-3-[(4-chlorophenyl)ethynyl]phenyl]-1-[3-(morpholin-4-yl)propyl]-1,4,6,7-tetrahydro-5H-pyrazolo[4,3-c]pyridin-5-yl)(oxo)acetate; Homo sapiens [Ameriks 2009a]
- methyl (3R)-3-[[(2R)-2-(cyclohexylmethyl)-4-morpholin-4-yl-4-oxobutanoyl]amino]-4-[[4-(trifluoromethoxy)phenyl]amino]butane-1-sulfinate; Homo sapiens [Chatterjee 2007]
- methyl (3S)-3-[[(2R)-2-(cyclohexylmethyl)-4-morpholin-4-yl-4-oxobutanoyl]amino]-4-[[4-(trifluoromethoxy)phenyl]amino]butane-1-sulfinate; Homo sapiens [Chatterjee 2007]
- methyl (3S)-3-[[3-cyclohexyl-N-(morpholin-4-ylcarbonyl)-L-alanyl]amino]-4-[[4-(trifluoromethoxy)phenyl]amino]butane-1-sulfinate; Rattus norvegicus [Tully 2006c]
- methyl 1-[2-hydroxy-3-(4-quinolin-4-ylpiperazin-1-yl)propyl]-3-[4-(trifluoromethyl)phenyl]-1,4,6,7-tetrahydro-5H-pyrazolo[4,3-c]pyridine-5-sulfinate; Homo sapiens [Grice 2006]
- methyl 1-[2-hydroxy-3-[4-(2-oxo-2,3-dihydro-4,1-benzoxazepin-1(5H)-yl)piperidin-1-yl]propyl]-3-[4-(trifluoromethyl)phenyl]-1,4,6,7-tetrahydro-5H-pyrazolo[4,3-c]pyridine-5-sulfinate; Homo sapiens [Grice 2006]
- methyl 1-[2-hydroxy-3-[4-(2-oxo-2H-3,1-benzoxazin-1(4H)-yl)piperidin-1-yl]propyl]-3-[4-(trifluoromethyl)phenyl]-1,4,6,7-tetrahydro-5H-pyrazolo[4,3-c]pyridine-5-sulfinate; Homo sapiens [Grice 2006]
- methyl 1-[2-hydroxy-3-[4-(2-oxo-3,4-dihydroquinazolin-1(2H)-yl)piperidin-1-yl]propyl]-3-[4-(trifluoromethyl)phenyl]-1,4,6,7-tetrahydro-5H-pyrazolo[4,3-c]pyridine-5-sulfinate; Homo sapiens [Grice 2006]
- methyl 1-[2-hydroxy-3-[4-(2-oxo-3,4-dihydroquinolin-1(2H)-yl)piperidin-1-yl]propyl]-3-[4-(trifluoromethyl)phenyl]-1,4,6,7-tetrahydro-5H-pyrazolo[4,3-c]pyridine-5-sulfinate; Homo sapiens [Grice 2006]
- methyl 1-[2-hydroxy-3-[4-(3-oxo-2,3-dihydro-4H-1,4-benzoxazin-4-yl)piperidin-1-yl]propyl]-3-[4-(trifluoromethyl)phenyl]-1,4,6,7-tetrahydro-5H-pyrazolo[4,3-c]pyridine-5-sulfinate; Homo sapiens [Grice 2006]
- methyl 1-[2-hydroxy-3-[4-(3-oxo-2,3-dihydro-4H-pyrido[3,2-b][1,4]oxazin-4-yl)piperidin-1-yl]propyl]-3-[4-(trifluoromethyl)phenyl]-1,4,6,7-tetrahydro-5H-pyrazolo[4,3-c]pyridine-5-sulfinate; Homo sapiens [Grice 2006]
- methyl 1-[3-[3-[4-chloro-3-[(4-chlorophenyl)ethynyl]phenyl]-5-(methylsulfonyl)-4,5,6,7-tetrahydro-1H-pyrazolo[4,3-c]pyridin-1-yl]-2-hydroxypropyl]piperidine-4-carboxylate; Homo sapiens [Ameriks 2009b]
- methyl 1-[3-[4-(3-oxo-2,3-dihydro-4H-1,4-benzoxazin-4-yl)piperidin-1-yl]propyl]-3-[4-(trifluoromethyl)phenyl]-1,4,6,7-tetrahydro-5H-pyrazolo[4,3-c]pyridine-5-sulfinate; Homo sapiens [Grice 2006]
- methyl 1-[3-[4-(5-methyl-3-oxo-2,3-dihydro-4H-1,4-benzoxazin-4-yl)piperidin-1-yl]propyl]-3-[4-(trifluoromethyl)phenyl]-1,4,6,7-tetrahydro-5H-pyrazolo[4,3-c]pyridine-5-sulfinate; Homo sapiens [Grice 2006]
- methyl 1-[3-[4-(6-chloro-2,2-dioxido-3,4-dihydro-1H-2,1,3-benzothiadiazin-1-yl)piperidin-1-yl]-2-hydroxypropyl]-3-[4-(trifluoromethyl)phenyl]-1,4,6,7-tetrahydro-5H-pyrazolo[4,3-c]pyridine-5-sulfinate; Homo sapiens [Grice 2006]
- methyl 1-[3-[4-(6-chloro-2-oxo-3,4-dihydroquinazolin-1(2H)-yl)piperidin-1-yl]-2-hydroxypropyl]-3-[4-(trifluoromethyl)phenyl]-1,4,6,7-tetrahydro-5H-pyrazolo[4,3-c]pyridine-5-sulfinate; Homo sapiens [Grice 2006]
- methyl 1-[3-[4-(6-chloro-2-oxo-3,4-dihydroquinolin-1(2H)-yl)piperidin-1-yl]-2-hydroxypropyl]-3-[4-(trifluoromethyl)phenyl]-1,4,6,7-tetrahydro-5H-pyrazolo[4,3-c]pyridine-5-sulfinate; Homo sapiens [Grice 2006]
- methyl 1-[3-[4-(6-chloro-3-oxo-2,3-dihydro-4H-1,4-benzoxazin-4-yl)piperidin-1-yl]-2-hydroxypropyl]-3-[4-(trifluoromethyl)phenyl]-1,4,6,7-tetrahydro-5H-pyrazolo[4,3-c]pyridine-5-sulfinate; Homo sapiens [Grice 2006]
- methyl 1-[3-[4-(6-chloro-3-oxo-2,3-dihydro-4H-1,4-benzoxazin-4-yl)piperidin-1-yl]propyl]-3-[4-(trifluoromethyl)phenyl]-1,4,6,7-tetrahydro-5H-pyrazolo[4,3-c]pyridine-5-sulfinate; Homo sapiens [Grice 2006]
- methyl 2-[[(1S)-1-(cyclohexylmethyl)-2-([2-[(4-fluorophenyl)amino]ethyl]amino)-2-oxoethyl]amino]-1,3-benzoxazole-6-carboxylate (IC50: 43 nM); Homo sapiens [Tully 2006a]
- methyl 2-amino-4-([(1S)-2-(1-[(benzyloxy)methyl]-3-[(2-ethoxy-2-oxoethyl)amino]-2,3-dioxopropylamino)-1-(cyclohexylmethyl)-2-oxoethyl]aminocarbonyl)benzoate; Homo sapiens [Chen 2010]
- methyl 3-(4-bromophenyl)-1-[2-hydroxy-3-[4-(2-oxo-2H-3,1-benzoxazin-1(4H)-yl)piperidin-1-yl]propyl]-1,4,6,7-tetrahydro-5H-pyrazolo[4,3-c]pyridine-5-sulfinate; Homo sapiens [Grice 2006]
- methyl 3-(4-bromophenyl)-1-[2-hydroxy-3-[4-(2-oxo-3,4-dihydroquinazolin-1(2H)-yl)piperidin-1-yl]propyl]-1,4,6,7-tetrahydro-5H-pyrazolo[4,3-c]pyridine-5-sulfinate; Homo sapiens [Grice 2006]
- methyl 3-(4-bromophenyl)-1-[2-hydroxy-3-[4-(2-oxo-3,4-dihydroquinolin-1(2H)-yl)piperidin-1-yl]propyl]-1,4,6,7-tetrahydro-5H-pyrazolo[4,3-c]pyridine-5-sulfinate; Homo sapiens [Grice 2006]
- methyl 3-(4-bromophenyl)-1-[2-hydroxy-3-[4-(3-oxo-2,3-dihydro-4H-1,4-benzoxazin-4-yl)piperidin-1-yl]propyl]-1,4,6,7-tetrahydro-5H-pyrazolo[4,3-c]pyridine-5-sulfinate; Homo sapiens [Grice 2006]
- methyl 3-(4-bromophenyl)-1-[2-hydroxy-3-[4-(3-oxo-2,3-dihydro-4H-pyrido[3,2-b][1,4]oxazin-4-yl)piperidin-1-yl]propyl]-1,4,6,7-tetrahydro-5H-pyrazolo[4,3-c]pyridine-5-sulfinate; Homo sapiens [Grice 2006]
- methyl 3-(4-bromophenyl)-1-[3-[4-(3,4-dihydroisoquinolin-2(1H)-yl)piperidin-1-yl]-2-hydroxypropyl]-1,4,6,7-tetrahydro-5H-pyrazolo[4,3-c]pyridine-5-sulfinate; Homo sapiens [Grice 2006]
- methyl 3-(4-bromophenyl)-1-[3-[4-(3,4-dihydroquinolin-1(2H)-yl)piperidin-1-yl]-2-hydroxypropyl]-1,4,6,7-tetrahydro-5H-pyrazolo[4,3-c]pyridine-5-sulfinate; Homo sapiens [Grice 2006]
- methyl 3-(4-bromophenyl)-1-[3-[4-(3-oxo-2,3-dihydro-4H-1,4-benzoxazin-4-yl)piperidin-1-yl]propyl]-1,4,6,7-tetrahydro-5H-pyrazolo[4,3-c]pyridine-5-sulfinate; Homo sapiens [Grice 2006]
- methyl 3-(4-bromophenyl)-1-[3-[4-(5-methyl-3-oxo-2,3-dihydro-4H-1,4-benzoxazin-4-yl)piperidin-1-yl]propyl]-1,4,6,7-tetrahydro-5H-pyrazolo[4,3-c]pyridine-5-sulfinate; Homo sapiens [Grice 2006]
- methyl 3-(4-bromophenyl)-1-[3-[4-(6-chloro-2,2-dioxido-3,4-dihydro-1H-2,1,3-benzothiadiazin-1-yl)piperidin-1-yl]-2-hydroxypropyl]-1,4,6,7-tetrahydro-5H-pyrazolo[4,3-c]pyridine-5-sulfinate; Homo sapiens [Grice 2006]
- methyl 3-(4-bromophenyl)-1-[3-[4-(6-chloro-2-oxo-3,4-dihydroquinazolin-1(2H)-yl)piperidin-1-yl]-2-hydroxypropyl]-1,4,6,7-tetrahydro-5H-pyrazolo[4,3-c]pyridine-5-sulfinate; Homo sapiens [Grice 2006]
- methyl 3-(4-bromophenyl)-1-[3-[4-(6-chloro-2-oxo-3,4-dihydroquinolin-1(2H)-yl)piperidin-1-yl]-2-hydroxypropyl]-1,4,6,7-tetrahydro-5H-pyrazolo[4,3-c]pyridine-5-sulfinate; Homo sapiens [Grice 2006]
- methyl 3-(4-bromophenyl)-1-[3-[4-(6-chloro-3-oxo-2,3-dihydro-4H-1,4-benzoxazin-4-yl)piperidin-1-yl]-2-hydroxypropyl]-1,4,6,7-tetrahydro-5H-pyrazolo[4,3-c]pyridine-5-sulfinate; Homo sapiens [Grice 2006]
- methyl 3-(4-bromophenyl)-1-[3-[4-(6-chloro-3-oxo-2,3-dihydro-4H-1,4-benzoxazin-4-yl)piperidin-1-yl]propyl]-1,4,6,7-tetrahydro-5H-pyrazolo[4,3-c]pyridine-5-sulfinate; Homo sapiens [Grice 2006]
- methyl 4'-[(1S)-1-([(1S)-1-[(1-cyanocyclopropyl)carbamoyl]pentyl]amino)-2,2,2-trifluoroethyl]biphenyl-4-sulfinate; Homo sapiens [Gauthier 2007]
- methyl 4-([(1S)-2-((1S)-1-[(benzyloxy)methyl]-3-[(2-ethoxy-2-oxoethyl)amino]-2,3-dioxopropyl amino)-1-(cyclohexylmethyl)-2-oxoethyl]aminocarbonyl)-2-[(tert-butoxycarbonyl)amino]benzoate; Homo sapiens [Chen 2010]
- methyl 4-[(E)-[[(3-[2-[(2-chlorobenzyl)oxy]phenyl]-1H-pyrazol-5-yl)carbonyl]hydrazono]methyl]benzoate; Homo sapiens [Markt 2008]
- morpholine-4-carboxylic acid [1-[1S-(N-benzoyl-hydrazinomethyl)-3-phenyl-propylcarbamoyl]-3-methyl-butyl]-amide (IC50: 565 mM); Homo sapiens [Cywin 2003]
- morpholine-4-carboxylic acid [1R-(1S-cyano-3-phenyl-propylcarbamoyl)-1,3-dimethyl-butyl]-amide; Homo sapiens [Ward 2002]
- morpholine-4-carboxylic acid [1R-(1S-cyano-3-phenyl-propylcarbamoyl)-3-methylbutyl]amide (IC50: 0.011 mM); Homo sapiens [Ward 2002]
- morpholine-4-carboxylic acid [1S-(1R-cyano-3-phenylpropylcarbamoyl)-3-methylbutyl]amide (IC50: 387 nM); Homo sapiens [Ward 2002]
- morpholine-4-carboxylic acid [1S-(1S-cyano-2,2-dimethylpropylcarbamoyl)-3-methylbutyl]amide (IC50: 0.107 mM); Homo sapiens [Ward 2002]
- morpholine-4-carboxylic acid [1S-(1S-cyano-2-methyl-propylcarbamoyl)-3-methylbutyl]amide (IC50: 1400 nM); Homo sapiens [Ward 2002]
- morpholine-4-carboxylic acid [1S-(1S-cyano-2-phenylethylcarbamoyl)-3-methylbutyl]amide (IC50: 130 nM); Homo sapiens [Ward 2002]
- morpholine-4-carboxylic acid [1S-(1S-cyano-3-phenyl-propylcarbamoyl)-1,3-dimethyl-butyl]-amide (IC50: 0.076 mM); Homo sapiens [Ward 2002]
- morpholine-4-carboxylic acid [1S-(1S-cyano-3-phenylpropylcarbamoyl)-2-cyclohexyl-ethyl]-amide (IC50: 5 mM); Homo sapiens [Ward 2002]
- morpholine-4-carboxylic acid [1S-(1S-cyano-3-phenylpropylcarbamoyl)-2-methyl-propyl]-amide (IC50: 0.006 mM); Homo sapiens [Ward 2002]
- morpholine-4-carboxylic acid [1S-(1S-cyano-3-phenylpropylcarbamoyl)-2-phenyl-ethyl]-amide (IC50: 173 mM); Homo sapiens [Ward 2002]
- morpholine-4-carboxylic acid [1S-(1S-cyano-3-phenylpropylcarbamoyl)-3,3-dimethyl-butyl]-amide (IC50: 23 nM); Homo sapiens [Ward 2002]
- morpholine-4-carboxylic acid [1S-(1S-cyano-3-phenylpropylcarbamoyl)-cyclohexyl-R-methyl]-amide (IC50: 84 nM); Homo sapiens [Ward 2002]
- morpholine-4-carboxylic acid [1S-(1S-cyano-3-phenylpropylcarbamoyl)-ethyl]-amide (IC50: 0.134 mM); Homo sapiens [Ward 2002]
- morpholine-4-carboxylic acid [1S-(1S-cyano-3-phenylpropylcarbamoyl)-pentyl]-amide (IC50: 41 nM); Homo sapiens [Ward 2002]
- morpholine-4-carboxylic acid [1S-(1S-cyanobutylcarbamoyl)-3-methylbutyl]amide (IC50: 82 nM); Homo sapiens [Ward 2002]
- morpholine-4-carboxylic acid [1S-(1S-cyanobutylcarbamoyl)-3-methylpentyl]amide (IC50: 56 nM); Homo sapiens [Ward 2002]
- morpholine-4-carboxylic acid [1S-(1S-cyanomethylcarbamoyl)-3-methylbutyl]amide (IC50: 142 nM); Homo sapiens [Ward 2002]
- morpholine-4-carboxylic acid [1S-(2-benzyloxy-1R-cyano-ethylcarbamoyl)-3-methylbutyl]amide (IC50: 19 nM); Homo sapiens [Ward 2002]
- morpholine-4-carboxylic acid [1S-(cyanomethylcarbamoyl)-3-methylbutyl]amide (IC50: 124 nM); Homo sapiens [Ward 2002]
- morpholine-4-carboxylic acid [1S-[(1-cyano-1-methyl)ethylcarbamoyl]-3-methylbutyl]amide (IC50: 114 nM); Homo sapiens [Ward 2002]
- morpholine-4-carboxylic acid [1S-[(cyano-phenyl-S-methyl)carbamoyl]-3-methylbutyl]amide (IC50: 51 nM); Homo sapiens [Ward 2002]
- morpholine-4-carboxylic acid [1S-[1S-(benzoyl-hydrazonomethyl)-3-phenyl-propylcarbamoyl]-3-methyl-butyl]-amide (IC50: 11 nM); Homo sapiens [Cywin 2003]
- morpholine-4-carboxylic acid [1S-[1S-[(2-hydroxy-benzoyl)-hydrazonomethyl]-3-phenyl-propylcarbamoyl]-3-methyl-butyl]-amide (IC50: 7 nM); Homo sapiens [Cywin 2003]
- morpholine-4-carboxylic acid [1S-[1S-[(4-hydroxybenzoyl)-hydrazonomethyl]-3-phenyl-propylcarbamoyl]-3-methyl-butyl]-amide (IC50: 35 nM); Homo sapiens [Cywin 2003]
- morpholine-4-carboxylic acid [1S-[1S-cyano-2-(3,4-dichlorophenyl)ethylcarbamoyl]-3-methylbutyl]amide (IC50: 56 nM); Homo sapiens [Ward 2002]
- morpholine-4-carboxylic acid [1S-[2-(2-chlorobenzyloxy)-1R-cyanoethylcarbamoyl]-3-methylbutyl]amide (9 nM); Homo sapiens [Ward 2002]
- morpholine-4-carboxylic acid [1S-[2-(3-chlorobenzyloxy)-1R-cyanoethylcarbamoyl]-3-methylbutyl]amide (9 nM); Homo sapiens [Ward 2002]
- morpholine-4-carboxylic acid [1S-[2-(4-chlorobenzyloxy)-1R-cyanoethylcarbamoyl]-3-methylbutyl]amide (27 nM); Homo sapiens [Ward 2002]
- morpholine-4-carboxylic acid [3-methyl-1S-(1-prop-2-ynylcarbamoyl)butyl]amide (IC50: 0.097 m); Homo sapiens [Ward 2002]
- morpholine-4-carboxylic acid [3-methyl-1S-(1R-methyl-3-phenylpropylcarbamoyl)butyl]amide (IC50 above 0.339 mM); Homo sapiens [Ward 2002]
- morpholine-4-carboxylic acid [3-methyl-1S-(3-phenyl-propylcarbamoyl)butyl]amide (IC50 above 0.028 mM); Homo sapiens [Ward 2002]
- morpholineurea-leucyl-homophenylalanine-vinylsulfone phenyl (LHVS, CatS-specific inhibitor at a concentration of 10 nM, other cathepsins are not inhibited); Homo sapiens [Luetzner 2008]

References:
[Schick 1998] Schick, C.; Pemberton, P.A.; Shi, G.P.; Kamachi, Y.; Cataltepe, S.; Bartuski, A.J.; Gornstein, E.R.; Brömme, D.; Chapman, H.A.; Silverman, G.A. Cross-class inhibition of the cysteine proteinases cathepsins K, L, and S by the serpin squamous cell carcinoma antigen I: a kinetic analysis (1998), Biochemistry, 37, 5258-5266.
[Maciewicz 1988] Maciewicz, R.A.; Etherington, D.J. A comparison of four cathepsins (B, L, N and S) with collagenolytic activity from rabbit spleen (1988), Biochem. J., 256, 433-440.
[Cywin 2003] Cywin, C.L.; Firestone, R.A.; McNeil, D.W.; Grygon, C.A.; Crane, K.M.; White, D.M.; Kinkade, P.R.; Hopkins, J.L.; Davidson, W.; Labadia, M.E.; Wildeson, J.; Morelock, M.M.; Peterson, J.D.; Raymond, E.L.; Brown, M.L.; Spero, D.M. The design of potent hydrazones and disulfides as cathepsin S inhibitors (2003), Bioorg. Med. Chem., 11, 733-740.
[Walker 2000] Walker, B.; Lynas, J.F.; Meighan, M.A.; Bromme, D. Evaluation of dipeptide alpha-keto-beta-aldehydes as new inhibitors of cathepsin S (2000), Biochem. Biophys. Res. Commun., 275, 401-405.
[Guo 2000] Guo, Y.L.; Kurz, U.; Schultz, J.E.; Lim, C.C.; Wiederanders, B.; Schilling, K. The a 1/2 helical backbone of the prodomains defines the intrinsic inhibitory specificity in the cathepsin L-like cysteine protease subfamily (2000), FEBS Lett., 469, 203-207.
[Katunuma 1999b] Katunuma, N.; Matsui, A.; Kakegawa, T.; Murata, E.; Asao, T.; Ohba, Y. Study of the functional share of lysosomal cathepsins by the development of specific inhibitors (1999), Adv. Enzyme Regul., 39, 247-260.
[Mason 2001] Mason, C.S.; Lamers, M.B.; Henderson, I.M.; Monk, T.; Williams, D.H. Baculoviral expression and characterization of rodent cathepsin S (2001), Protein Expr. Purif., 23, 45-54.
[Mason 1998] Mason, R.W.; Sol-Church, K.; Abrahamson, M. Amino acid substitutions in the N-terminal segment of cystatin C create selective protein inhibitors of lysosomal cysteine proteinases (1998), Biochem. J., 330, 833-838.
[Maubach 1997] Maubach, G.; Schilling, K.; Rommerskirch, W.; Wenz, I.; Schultz, J.E.; Weber, E.; Wiederanders, B. The inhibition of cathepsin S by its propeptide-specificity and mechanism of action (1997), Eur. J. Biochem., 250, 745-750.
[Wiederanders 2000] Wiederanders, B. The function of propeptide domains of cysteine proteinases (2000), Adv. Exp. Med. Biol., 477, 261-270.
[Ward 2002] Ward, Y.D.; Thomson, D.S.; Frye, L.L.; Cywin, C.L.; Morwick, T.; Emmanuel, M.J.; Zindell, R.; McNeil, D.; Bekkali, Y.; Girardot, M.; Hrapchak, M.; DeTuri, M.; Crane, K.; White, D.; Pav, S.; Wang, Y.; Hao, M.H.; Grygon, C.A.; Labadia, M.E.; Freeman, D.M.; Davidson, W.; Hopkins, J.L.; Brown, M.L.; Spero, D.M.; Giradot, M. Design and synthesis of dipeptide nitriles as reversible and potent Cathepsin S inhibitors (2002), J. Med. Chem., 45, 5471-5482.
[Shindo 2002] Shindo, K.; Suzuki, H.; Okuda, T. Paecilopeptin, a new cathepsin S inhibitor produced by Paecilomyces carneus (2002), Biosci. Biotechnol. Biochem., 66, 2444-2448.
[Thurmond 2004] Thurmond, R.L.; Sun, S.; Sehon, C.A.; Baker, S.M.; Cai, H.; Gu, Y.; Jiang, W.; Riley, J.P.; Williams, K.N.; Edwards, J.P.; Karlsson, L. Identification of a potent and selective noncovalent cathepsin S inhibitor (2004), J. Pharmacol. Exp. Ther., 308, 268-276.
[Guay 2000] Guay, J.; Falgueyret, J.P.; Ducret, A.; Percival, M.D.; Mancini, J.A. Potency and selectivity of inhibition of cathepsin K, L and S by their respective propeptides (2000), Eur. J. Biochem., 267, 6311-6318.
[Kirschke 1986] Kirschke, H.; Schmidt, I.; Wiederanders, B. Cathepsin S. The cysteine proteinase from bovine lymphoid tissue is distinct from cathepsin L (EC 3.4.22.15) (1986), Biochem. J., 240, 455-459.
[Cookson 1985] Cookson, E.J.; Beynon, R.J. Pyridoxal phosphate as a specific label for fragments of glycogen phosphorylase (1985), Biochem. Soc. Trans., 13, 1168-1170.
[Brömme 1989] Brömme, D.; Steinert, A.; Friebe, S.; Fittkau, S.; Wiederanders, B.; Kirschke, H. The specificity of bovine spleen cathepsin S. A comparison with rat liver cathepsins L and B (1989), Biochem. J., 264, 475-481.
[Shi 1992] Shi, G.P.; Munger, J.S.; Meara, J.P.; Rich, D.H.; Chapman, H.A. Molecular cloning and expression of human alveolar macrophage cathepsin S, an elastinolytic cysteine protease (1992), J. Biol. Chem., 267, 7258-7262.
[Petanceska 1992] Petanceska, S.; Devi, L. Sequence analysis, tissue distribution, and expression of rat cathepsin S (1992), J. Biol. Chem., 267, 26038-26043.
[Shaw 1993] Shaw, E.; Mohanty, S.; Colic, A.; Stoka, V.; Turk, V. The affinity-labelling of cathepsin S with peptidyl diazomethyl ketones. Comparison with the inhibition of cathepsin L and calpain (1993), FEBS Lett., 334, 340-342.
[Brömme 1993] Brömme, D.; Bonneau, P.R.; Lachance, P.; Wiederanders, B.; Kirschke, H.; Peters, C.; Thomas, D.Y.; Storer, A.C.; Vernet, T. Functional expression of human cathepsin S in Saccharomyces cerevisiae. Purification and characterization of the recombinant enzyme (1993), J. Biol. Chem., 268, 4832-4838.
[Brömme 1991] Brömme, D.; Kirschke, H.; Rinne, R. Tight-binding inhibition of cathepsin S by cystatins (1991), Biomed. Biochim. Acta, 50, 631-635.
[Leonardi 1996] Leonardi, A.; Turk, B.; Turk, V. Inhibition of bovine cathepsins L and S by stefins and cystatins (1996), Biol. Chem. Hoppe-Seyler, 377, 319-321.
[Gour-Salin 1994] Gour-Salin, B.J.; Lachance, P.; Bonneau, P.R.; Storer, A.C.; Kirschke, H.; Broemme, D. E-64 analogs as inhibitors of cathepsin S: Importance of the S2-P2 intercations for potency and selectivity (1994), Bioorg. Chem., 22, 227-241.
[Cheng 2006] Cheng, X.W.; Kuzuya, M.; Nakamura, K.; Di, Q.; Liu, Z.; Sasaki, T.; Kanda, S.; Jin, H.; Shi, G.P.; Murohara, T.; Yokota, M.; Iguchi, A. Localization of cysteine protease, cathepsin S, to the surface of vascular smooth muscle cells by association with integrin alphanubeta3 (2006), Am. J. Pathol., 168, 685-694.
[Liu 2006] Liu, J.; Ma, L.; Yang, J.; Ren, A.; Sun, Z.; Yan, G.; Sun, J.; Fu, H.; Xu, W.; Hu, C.; Shi, G.P. Increased serum cathepsin S in patients with atherosclerosis and diabetes (2006), Atherosclerosis, 186, 411-419.
[Gustin 2005] Gustin, D.J.; Sehon, C.A.; Wei, J.; Cai, H.; Meduna, S.P.; Khatuya, H.; Sun, S.; Gu, Y.; Jiang, W.; Thurmond, R.L.; Karlsson, L.; Edwards, J.P. Discovery and SAR studies of a novel series of noncovalent cathepsin S inhibitors (2005), Bioorg. Med. Chem. Lett., 15, 1687-1691.
[Tully 2006a] Tully, D.C.; Liu, H.; Alper, P.B.; Chatterjee, A.K.; Epple, R.; Roberts, M.J.; Williams, J.A.; Nguyen, K.T.; Woodmansee, D.H.; Tumanut, C.; Li, J.; Spraggon, G.; Chang, J.; Tuntland, T.; Harris, J.L.; Karanewsky, D.S. Synthesis and evaluation of arylaminoethyl amides as noncovalent inhibitors of cathepsin S. Part 3: heterocyclic P3 (2006), Bioorg. Med. Chem. Lett., 16, 1975-1980.
[Shen 2004] Shen, L.; Sigal, L.J.; Boes, M.; Rock, K.L. Important role of cathepsin S in generating peptides for TAP-independent MHC class I crosspresentation in vivo (2004), Immunity, 21, 155-165.
[Wang 2006] Wang, B.; Sun, J.; Kitamoto, S.; Yang, M.; Grubb, A.; Chapman, H.A.; Kalluri, R.; Shi, G.P. Cathepsin S controls angiogenesis and tumor growth via matrix-derived angiogenic factors (2006), J. Biol. Chem., 281, 6020-6029.
[Rodgers 2006] Rodgers, K.J.; Watkins, D.J.; Miller, A.L.; Chan, P.Y.; Karanam, S.; Brissette, W.H.; Long, C.J.; Jackson, C.L. Destabilizing role of cathepsin S in murine atherosclerotic plaques (2006), Arterioscler. Thromb. Vasc. Biol., 26, 851-856.
[Rueckrich 2006] Rueckrich, T.; Brandenburg, J.; Cansier, A.; Mueller, M.; Stevanovic, S.; Schilling, K.; Wiederanders, B.; Beck, A.; Melms, A.; Reich, M.; Driessen, C.; Kalbacher, H. Specificity of human cathepsin S determined by processing of peptide substrates and MHC class II-associated invariant chain (2006), Biol. Chem., 387, 1503-1511.
[Grice 2006] Grice, C.A.; Tays, K.; Khatuya, H.; Gustin, D.J.; Butler, C.R.; Wei, J.; Sehon, C.A.; Sun, S.; Gu, Y.; Jiang, W.; Thurmond, R.L.; Karlsson, L.; Edwards, J.P. The SAR of 4-substituted (6,6-bicyclic) piperidine cathepsin S inhibitors (2006), Bioorg. Med. Chem. Lett., 16, 2209-2212.
[Tully 2006c] Tully, D.C.; Liu, H.; Chatterjee, A.K.; Alper, P.B.; Epple, R.; Williams, J.A.; Roberts, M.J.; Woodmansee, D.H.; Masick, B.T.; Tumanut, C.; Li, J.; Spraggon, G.; Hornsby, M.; Chang, J.; Tuntland, T.; Hollenbeck, T.; Gordon, P.; Harris, J.L.; Karanewsky, D.S. Synthesis and SAR of arylaminoethyl amides as noncovalent inhibitors of cathepsin S: P3 cyclic ethers (2006), Bioorg. Med. Chem. Lett., 16, 5112-5117.
[Chatterjee 2007] Chatterjee, A.K.; Liu, H.; Tully, D.C.; Guo, J.; Epple, R.; Russo, R.; Williams, J.; Roberts, M.; Tuntland, T.; Chang, J.; Gordon, P.; Hollenbeck, T.; Tumanut, C.; Li, J.; Harris, J.L. Synthesis and SAR of succinamide peptidomimetic inhibitors of cathepsin S (2007), Bioorg. Med. Chem. Lett., 17, 2899-2903.
[Gauthier 2007] Gauthier, J.Y.; Black, W.C.; Courchesne, I.; Cromlish, W.; Desmarais, S.; Houle, R.; Lamontagne, S.; Li, C.S.; Masse, F.; McKay, D.J.; Ouellet, M.; Robichaud, J.; Truchon, J.F.; Truong, V.L.; Wang, Q.; Percival, M.D. The identification of potent, selective, and bioavailable cathepsin S inhibitors (2007), Bioorg. Med. Chem. Lett., 17, 4929-4933.
[Novinec 2007] Novinec, M.; Grass, R.N.; Stark, W.J.; Turk, V.; Baici, A.; Lenarcic, B. Interaction between human cathepsins K, L, and S and elastins: mechanism of elastinolysis and inhibition by macromolecular inhibitors (2007), J. Biol. Chem., 282, 7893-7902.
[Chang 2007] Chang, W.W.; Wu, H.; Yeh, C.; Wu, C.; Chang, J. Lysosomal cysteine proteinase cathepsin S as a potential target for anti-cancer therapy (2007), J. Cancer Mol., 3, 5-14.
[Burden 2008] Burden, R.E.; Snoddy, P.; Buick, R.J.; Johnston, J.A.; Walker, B.; Scott, C.J. Recombinant cathepsin S propeptide attenuates cell invasion by inhibition of cathepsin L-like proteases in tumor microenvironment (2008), Mol. Cancer Ther., 7, 538-547.
[Kramer 2007] Kramer, G.; Paul, A.; Kreusch, A.; Schueler, S.; Wiederanders, B.; Schilling, K. Optimized folding and activation of recombinant procathepsin L and S produced in Escherichia coli (2007), Protein Expr. Purif., 54, 147-156.
[Cheng 2008] Cheng, F.C.; Feng, J.J.; Chen, K.H.; Imanishi, H.; Fujishima, M.; Takekoshi, H.; Naoki, Y.; Shimoda, M. Chlorella powder inhibits the activities of peptidase cathepsin S, PLA2, cyclooxygenase-2, thromboxane synthase, tyrosine phosphatases, tumor necrosis factor-alpha converting enzyme, calpain and kinases (2008), Int. J. Food Sci. Nutr., 60 Suppl 1, 89-98.
[de Nooijer 2009] de Nooijer, R.; Bot, I.; von der Thuesen, J.H.; Leeuwenburgh, M.A.; Overkleeft, H.S.; Kraaijeveld, A.O.; Dorland, R.; van Santbrink, P.J.; van Heiningen, S.H.; Westra, M.M.; Kovanen, P.T.; Jukema, J.W.; van der Wall, E.E.; van Berkel, T.J.; Shi, G.P.; Biessen, E.A. Leukocyte cathepsin S is a potent regulator of both cell and matrix turnover in advanced atherosclerosis (2009), Arterioscler. Thromb. Vasc. Biol., 29, 188-194.
[Aikawa 2009] Aikawa, E.; Aikawa, M.; Libby, P.; Figueiredo, J.L.; Rusanescu, G.; Iwamoto, Y.; Fukuda, D.; Kohler, R.H.; Shi, G.P.; Jaffer, F.A.; Weissleder, R. Arterial and aortic valve calcification abolished by elastolytic cathepsin S deficiency in chronic renal disease (2009), Circulation, 119, 1785-1794.
[Luetzner 2008] Luetzner, N.; Kalbacher, H. Quantifying cathepsin S activity in antigen presenting cells using a novel specific substrate (2008), J. Biol. Chem., 283, 36185-36194.
[Markt 2008] Markt, P.; McGoohan, C.; Walker, B.; Kirchmair, J.; Feldmann, C.; De Martino, G.; Spitzer, G.; Distinto, S.; Schuster, D.; Wolber, G.; Laggner, C.; Langer, T. Discovery of novel cathepsin S inhibitors by pharmacophore-based virtual high-throughput screening (2008), J. Chem. Inf. Model., 48, 1693-1705.
[Ameriks 2009a] Ameriks, M.K.; Axe, F.U.; Bembenek, S.D.; Edwards, J.P.; Gu, Y.; Karlsson, L.; Randal, M.; Sun, S.; Thurmond, R.L.; Zhu, J. Pyrazole-based cathepsin S inhibitors with arylalkynes as P1 binding elements (2009), Bioorg. Med. Chem. Lett., 19, 6131-6134.
[Ameriks 2009b] Ameriks, M.K.; Cai, H.; Edwards, J.P.; Gebauer, D.; Gleason, E.; Gu, Y.; Karlsson, L.; Nguyen, S.; Sun, S.; Thurmond, R.L.; Zhu, J. Pyrazole-based arylalkyne cathepsin S inhibitors. Part II: optimization of cellular potency (2009), Bioorg. Med. Chem. Lett., 19, 6135-6139.
[Gu 2009] Gu, F.F.; Lue, S.Z.; Chen, Y.D.; Zhou, Y.J.; Song, X.T.; Jin, Z.N.; Liu, H. Relationship between plasma cathepsin S and cystatin C levels and coronary plaque morphology of mild to moderate lesions: an in vivo study using intravascular ultrasound (2009), Chin. Med. Sci., 122, 2820-2826.
[Paraoan 2009] Paraoan, L.; Gray, D.; Hiscott, P.; Garcia-Finana, M.; Lane, B.; Damato, B.; Grierson, I. Cathepsin S and its inhibitor cystatin C: imbalance in uveal melanoma (2009), Front. Biosci., 14, 2504-2513.
[Costantino 2009] Costantino, C.M.; Ploegh, H.L.; Hafler, D.A. Cathepsin S regulates class II MHC processing in human CD4+ HLA-DR+ T cells (2009), J. Immunol., 183, 945-952.
[Chen 2010] Chen, J.C.; Uang, B.J.; Lyu, P.C.; Chang, J.Y.; Liu, K.J.; Kuo, C.C.; Hsieh, H.P.; Wang, H.C.; Cheng, C.S.; Chang, Y.H.; Chang, M.D.; Chang, W.S.; Lin, C.C. Design and synthesis of alpha-ketoamides as cathepsin S inhibitors with potential applications against tumor invasion and angiogenesis (2010), J. Med. Chem., 53, 4545-4549.
[Baston-Buest 2010] Baston-Buest, D.M.; Schanz, A.; Buest, S.; Fischer, J.C.; Kruessel, J.S.; Hess, A.P. The embryos cystatin C and F expression functions as a protective mechanism against the maternal proteinase cathepsin S in mice (2010), Reproduction, 139, 741-748.
[Sun 2016] Sun, B.G.; Chi, H. Cathepsin S of Sciaenops ocellatus identification, transcriptional expression and enzymatic activity (2016), Int. J. Biol. Macromol., 82, 76-82 .
[Oresic Bender 2015] Oresic Bender, K.; Ofori, L.; van der Linden, W.A.; Mock, E.D.; Datta, G.K.; Chowdhury, S.; Li, H.; Segal, E.; Sanchez Lopez, M.; Ellman, J.A.; Figdor, C.G.; Bogyo, M.; Verdoes, M. Design of a highly selective quenched activity-based probe and its application in dual color imaging studies of cathepsin S activity localization (2015), J. Am. Chem. Soc., 137, 4771-4777 .